EC 5.3.99.3: prostaglandin-E synthase (BRENDA) (part 6 of 7)
Reaction: (13E)-(15S)-15-hydroxy-9-oxoprosta-10,13-dienoate = (13E)-(15S)-15-hydroxy-9-oxoprosta-11,13-dienoate

Kuklish, S.L.; Antonysamy, S.; Bhattachar, S.N.; Chandrasekhar, S.; Fisher, M.J.; Fretland, A.J.; Gooding, K.; Harvey, A.; Hughes, N.E.; Luz, J.G.; Manninen, P.R.; McGee, J.E.; Navarro, A.; Norman, B.H.; Partridge, K.M.; Quimby, S.J.; Schiffler, M.A.; Sloan, A.V.; Warshawsky, A.M.; York, J.S.; Yu, X.P. Characterization of 3,3-dimethyl substituted N-aryl piperidines as potent microsomal prostaglandin E synthase-1 inhibitors (2016), Bioorg. Med. Chem. Lett., 26, 4824-4828 .
Organisms: Homo sapiens
Natural substrates and products: Prostaglandin H2 -> Prostaglandin E2
Inhibitors (-): (4R)-1-(8-chloroquinolin-2-yl)-N-[cis-4-(hydroxymethyl)cyclohexyl]-3,3-dimethylpiperidine-4-carboxamide; (4R)-N-[(1S,3S)-3-(hydroxymethyl)cyclohexyl]-3,3-dimethyl-1-[4-(trifluoromethyl)phenyl]piperidine-4-carboxamide; (4S)-1-(8-chloroquinolin-2-yl)-N-[cis-4-(hydroxymethyl)cyclohexyl]-3,3-dimethylpiperidine-4-carboxamide; (4S)-3,3-dimethyl-1-(8-methylquinolin-2-yl)-N-[(3S)-oxan-3-yl]piperidine-4-carboxamide; (4S)-3,3-dimethyl-1-(8-methylquinolin-2-yl)-N-[(3S)-oxolan-3-yl]piperidine-4-carboxamide; (4S)-3,3-dimethyl-N-(3-methylbutan-2-yl)-1-(8-methylquinolin-2-yl)piperidine-4-carboxamide; (4S)-N-[(1S,3S)-3-(hydroxymethyl)cyclohexyl]-3,3-dimethyl-1-[4-(trifluoromethyl)phenyl]piperidine-4-carboxamide; (4S)-N-[(3S)-3-(hydroxymethyl)cyclohexyl]-3,3-dimethyl-1-(8-methylquinolin-2-yl)piperidine-4-carboxamide; 1,5-anhydro-2,3,4-trideoxy-3-[[(4S)-3,3-dimethyl-1-(8-methylquinolin-2-yl)piperidine-4-carbonyl]amino]-D-glycero-hexitol; 1-[6-(4-chlorophenyl)-5-methyl-1,3-benzoxazol-2-yl]-N-[(1S,3S)-3-(hydroxymethyl)cyclohexyl]piperidine-4-carboxamide; 2-(difluoromethyl)-5-[(2-methylpropanamido)methyl]-N-[5-methyl-4-[4-(trifluoromethyl)phenyl]-1H-imidazol-2-yl]pyridine-3-carboxamide; 2-methyl-2-(cis-4-[[1-(3-methyl-5-phenylfuro[2,3-b]pyridin-6-yl)piperidine-4-carbonyl]amino]cyclohexyl)propanoic acid; N-cyclopentyl-1-[5,6-diamino-1-(3-amino-4-fluorophenyl)-1H-benzimidazol-2-yl]piperidine-4-carboxamide
IC50: 0.000001 mM for (4R)-N-[(1S,3S)-3-(hydroxymethyl)cyclohexyl]-3,3-dimethyl-1-[4-(trifluoromethyl)phenyl]piperidine-4-carboxamide (pH and temperature not specified in the publication); 0.000001 mM for (4S)-N-[(3S)-3-(hydroxymethyl)cyclohexyl]-3,3-dimethyl-1-(8-methylquinolin-2-yl)piperidine-4-carboxamide (pH and temperature not specified in the publication); 0.000002 mM for 1,5-anhydro-2,3,4-trideoxy-3-[[(4S)-3,3-dimethyl-1-(8-methylquinolin-2-yl)piperidine-4-carbonyl]amino]-D-glycero-hexitol (pH and temperature not specified in the publication); 0.000003 mM for (4S)-N-[(1S,3S)-3-(hydroxymethyl)cyclohexyl]-3,3-dimethyl-1-[4-(trifluoromethyl)phenyl]piperidine-4-carboxamide (pH and temperature not specified in the publication); 0.000004 mM for (4S)-1-(8-chloroquinolin-2-yl)-N-[cis-4-(hydroxymethyl)cyclohexyl]-3,3-dimethylpiperidine-4-carboxamide (pH and temperature not specified in the publication); 0.000006 mM for (4S)-3,3-dimethyl-1-(8-methylquinolin-2-yl)-N-[(3S)-oxolan-3-yl]piperidine-4-carboxamide (pH and temperature not specified in the publication); 0.000007 mM for (4S)-3,3-dimethyl-1-(8-methylquinolin-2-yl)-N-[(3S)-oxan-3-yl]piperidine-4-carboxamide (pH and temperature not specified in the publication); 0.000012 mM for (4S)-3,3-dimethyl-N-(3-methylbutan-2-yl)-1-(8-methylquinolin-2-yl)piperidine-4-carboxamide (pH and temperature not specified in the publication); 0.000504 mM for (4R)-N-[(1S,3S)-3-(hydroxymethyl)cyclohexyl]-3,3-dimethyl-1-[4-(trifluoromethyl)phenyl]piperidine-4-carboxamide (pH and temperature not specified in the publication); 0.00372 mM for (4R)-1-(8-chloroquinolin-2-yl)-N-[cis-4-(hydroxymethyl)cyclohexyl]-3,3-dimethylpiperidine-4-carboxamide (pH and temperature not specified in the publication)
Localisation: microsome
Names used: microsomal prostaglandin E synthase-1; mPGES-1

Partridge, K.M.; Antonysamy, S.; Bhattachar, S.N.; Chandrasekhar, S.; Fisher, M.J.; Fretland, A.; Gooding, K.; Harvey, A.; Hughes, N.E.; Kuklish, S.L.; Luz, J.G.; Manninen, P.R.; McGee, J.E.; Mudra, D.R.; Navarro, A.; Norman, B.H.; Quimby, S.J.; Schiffler, M.A.; Sloan, A.V.; Warshawsky, A.M.; Weller, J.M.; Yor, Y.o.r.k. Discovery and characterization of [(cyclopentyl)ethyl]benzoic acid inhibitors of microsomal prostaglandin E synthase-1 (2017), Bioorg. Med. Chem. Lett., 27, 1478-1483 .
Organisms: Homo sapiens
Protein: PTGES (O14684)
Natural substrates and products: Prostaglandin H2 -> Prostaglandin E2
Inhibitors (-): 1-[5-chloro-6-(4-chlorophenyl)-1,3-benzoxazol-2-yl]-N-[(1S,3S)-3-(hydroxymethyl)cyclohexyl]piperidine-4-carboxamide; 2-chloro-5-[(2,2-dimethylpropanamido)methyl]-N-(1H-imidazol-2-yl)benzamide; 2-[2-[(1S,2S)-2-([1-[4-(trifluoromethoxy)phenyl]piperidine-4-carbonyl]amino)cyclopentyl]ethyl]benzoic acid; 2-[2-[(1S,2S)-2-([1-[4-(trifluoromethyl)phenyl]piperidine-4-carbonyl]amino)cyclopentyl]ethyl]benzoic acid; 2-[2-[(1S,2S)-2-([1-[4-(trifluoromethyl)phenyl]piperidine-4-carbonyl]amino)cyclopentyl]ethyl]pyridine-3-carboxylic acid; 2-[2-[(1S,2S)-2-([1-[5-(trifluoromethyl)pyridin-2-yl]piperidine-4-carbonyl]amino)cyclopentyl]ethyl]benzoic acid; 2-[2-[(1S,2S)-2-[[1-(8-methylquinolin-2-yl)piperidine-4-carbonyl]amino]cyclopentyl]ethyl]benzoic acid; 3-[6-([1,1'-biphenyl]-4-yl)-1-[(4-chlorophenyl)methyl]-3-methyl-1H-indol-2-yl]-2,2-dimethylpropanoic acid; 4-chloro-2-([[(1S,2S)-2-(2,2-dimethylpropanamido)cyclopentyl]methyl]amino)benzoic acid; 4-chloro-2-([[(1S,2S)-2-([1-[4-(trifluoromethyl)phenyl]piperidine-4-carbonyl]amino)cyclopentyl]methyl]amino)benzoic acid; 4-chloro-2-[([(1S,2S)-2-[(1-phenylpiperidine-4-carbonyl)amino]cyclopentyl]methyl)amino]benzoic acid; 4-chloro-2-[2-[(1S,2S)-2-([1-[4-(trifluoromethyl)phenyl]piperidine-4-carbonyl]amino)cyclopentyl]ethyl]benzoic acid; 4-chloro-2-[[(1R,2S)-2-([1-[4-(trifluoromethyl)phenyl]piperidine-4-carbonyl]amino)cyclopentyl]methoxy]benzoic acid; 4-fluoro-2-[2-[(1S,2S)-2-([1-[4-(trifluoromethyl)phenyl]piperidine-4-carbonyl]amino)cyclopentyl]ethyl]benzoic acid; 4-methyl-2-[2-[(1S,2S)-2-([1-[4-(trifluoromethyl)phenyl]piperidine-4-carbonyl]amino)cyclopentyl]ethyl]benzoic acid; N-(3',4'-dichloro[1,1'-biphenyl]-4-yl)-4-hydroxy-1,1-dioxo-1,2-dihydro-1lambda~6~,2-benzothiazine-3-carboxamide
IC50: 0.000001 mM for 2-[2-[(1S,2S)-2-([1-[4-(trifluoromethoxy)phenyl]piperidine-4-carbonyl]amino)cyclopentyl]ethyl]benzoic acid (pH and temperature not specified in the publication); 0.000001 mM for 2-[2-[(1S,2S)-2-[[1-(8-methylquinolin-2-yl)piperidine-4-carbonyl]amino]cyclopentyl]ethyl]benzoic acid (pH and temperature not specified in the publication); 0.000001 mM for 4-chloro-2-[2-[(1S,2S)-2-([1-[4-(trifluoromethyl)phenyl]piperidine-4-carbonyl]amino)cyclopentyl]ethyl]benzoic acid (pH and temperature not specified in the publication); 0.000001 mM for 4-fluoro-2-[2-[(1S,2S)-2-([1-[4-(trifluoromethyl)phenyl]piperidine-4-carbonyl]amino)cyclopentyl]ethyl]benzoic acid (pH and temperature not specified in the publication); 0.000001 mM for 4-methyl-2-[2-[(1S,2S)-2-([1-[4-(trifluoromethyl)phenyl]piperidine-4-carbonyl]amino)cyclopentyl]ethyl]benzoic acid (pH and temperature not specified in the publication); 0.000002 mM for 2-[2-[(1S,2S)-2-([1-[4-(trifluoromethyl)phenyl]piperidine-4-carbonyl]amino)cyclopentyl]ethyl]benzoic acid (pH and temperature not specified in the publication); 0.000002 mM for 2-[2-[(1S,2S)-2-([1-[5-(trifluoromethyl)pyridin-2-yl]piperidine-4-carbonyl]amino)cyclopentyl]ethyl]benzoic acid (pH and temperature not specified in the publication); 0.000002 mM for 4-chloro-2-[([(1S,2S)-2-[(1-phenylpiperidine-4-carbonyl)amino]cyclopentyl]methyl)amino]benzoic acid (pH and temperature not specified in the publication); 0.000002 mM for 4-chloro-2-[[(1R,2S)-2-([1-[4-(trifluoromethyl)phenyl]piperidine-4-carbonyl]amino)cyclopentyl]methoxy]benzoic acid (pH and temperature not specified in the publication); 0.000003 mM for 1-[5-chloro-6-(4-chlorophenyl)-1,3-benzoxazol-2-yl]-N-[(1S,3S)-3-(hydroxymethyl)cyclohexyl]piperidine-4-carboxamide (pH and temperature not specified in the publication); 0.000004 mM for 4-chloro-2-([[(1S,2S)-2-([1-[4-(trifluoromethyl)phenyl]piperidine-4-carbonyl]amino)cyclopentyl]methyl]amino)benzoic acid (pH and temperature not specified in the publication); 0.000006 mM for 2-[2-[(1S,2S)-2-([1-[4-(trifluoromethyl)phenyl]piperidine-4-carbonyl]amino)cyclopentyl]ethyl]pyridine-3-carboxylic acid (pH and temperature not specified in the publication); 0.000007 mM for 3-[6-([1,1'-biphenyl]-4-yl)-1-[(4-chlorophenyl)methyl]-3-methyl-1H-indol-2-yl]-2,2-dimethylpropanoic acid (pH and temperature not specified in the publication); 0.000016 mM for N-(3',4'-dichloro[1,1'-biphenyl]-4-yl)-4-hydroxy-1,1-dioxo-1,2-dihydro-1lambda~6~,2-benzothiazine-3-carboxamide (pH and temperature not specified in the publication); 0.000043 mM for 4-chloro-2-([[(1S,2S)-2-(2,2-dimethylpropanamido)cyclopentyl]methyl]amino)benzoic acid (pH and temperature not specified in the publication); 0.000241 mM for 2-chloro-5-[(2,2-dimethylpropanamido)methyl]-N-(1H-imidazol-2-yl)benzamide (pH and temperature not specified in the publication)
Localisation: microsome
Names used: microsomal prostaglandin E synthase-1; mPGES-1

Muthukaman, N.; Tambe, M.; Deshmukh, S.; Pisal, D.; Tondlekar, S.; Shaikh, M.; Sarode, N.; Kattige, V.G.; Pisat, M.; Sawant, P.; Honnegowda, S.; Karande, V.; Kulkarni, A.; Behera, D.; Jadhav, S.B.; Sangana, R.R.; Gudi, G.S.; Khairatkar-Joshi, N.; Gharat, L.A. Discovery of furan and dihydrofuran-fused tricyclic benzo[d]imidazole derivatives as potent and orally efficacious microsomal prostaglandin E synthase-1 (mPGES-1) inhibitors Part-1 (2017), Bioorg. Med. Chem. Lett., 27, 5131-5138 .
Organisms: Homo sapiens
Protein: PTGES (O14684)
Natural substrates and products: Prostaglandin H2 -> Prostaglandin E2
Inhibitors (-): 1-[5-chloro-6-(4-chlorophenyl)-1,3-benzoxazol-2-yl]-N-[(1S,3S)-3-(hydroxymethyl)cyclohexyl]piperidine-4-carboxamide (PF-4693627); 2-(2,6-dichloroanilino)-7,7-dimethyl-N-(2,2,2-trifluoroethyl)-7,8-dihydro-1H-furo[3,2-e]benzimidazole-5-carboxamide; 2-(2,6-dichloroanilino)-7,7-dimethyl-N-(2,2,3,3,3-pentafluoropropyl)-7,8-dihydro-1H-furo[3,2-e]benzimidazole-5-carboxamide; 2-(2,6-dichloroanilino)-7,7-dimethyl-N-phenyl-7,8-dihydro-1H-furo[3,2-e]benzimidazole-5-carboxamide; 2-(2,6-dichloroanilino)-7,7-dimethyl-N-[4-(trifluoromethyl)phenyl]-7,8-dihydro-1H-furo[3,2-e]benzimidazole-5-carboxamide; 2-(2,6-dichloroanilino)-7,7-dimethyl-N-[6-(trifluoromethyl)pyridin-3-yl]-7,8-dihydro-1H-furo[3,2-e]benzimidazole-5-carboxamide; 2-(2,6-dichloroanilino)-7-methyl-N-[3-(trifluoromethyl)phenyl]-1H-furo[3,2-e]benzimidazole-5-carboxamide; 2-(2,6-dichloroanilino)-7-methyl-N-[4-(trifluoromethyl)phenyl]-1H-furo[3,2-e]benzimidazole-5-carboxamide; 2-(2,6-dichloroanilino)-N-(2,6-dimethylpyridin-3-yl)-7,7-dimethyl-7,8-dihydro-1H-furo[3,2-e]benzimidazole-5-carboxamide; 2-(2,6-dichloroanilino)-N-(2-fluorophenyl)-7-methyl-1H-furo[3,2-e]benzimidazole-5-carboxamide; 2-(2,6-dichloroanilino)-N-(4,4-difluorocyclohexyl)-7,7-dimethyl-7,8-dihydro-1H-furo[3,2-e]benzimidazole-5-carboxamide; 2-(2,6-dichloroanilino)-N-(4-fluorophenyl)-7,7-dimethyl-7,8-dihydro-1H-furo[3,2-e]benzimidazole-5-carboxamide; 2-(2,6-dichloroanilino)-N-(6-methoxypyridin-3-yl)-7,7-dimethyl-7,8-dihydro-1H-furo[3,2-e]benzimidazole-5-carboxamide; 2-(2,6-dichloroanilino)-N-[(4-fluorophenyl)methyl]-7-methyl-1H-furo[3,2-e]benzimidazole-5-carboxamide; 2-(2-chloro-6-fluoroanilino)-7,7-dimethyl-N-[4-(trifluoromethyl)phenyl]-7,8-dihydro-1H-furo[3,2-e]benzimidazole-5-carboxamide; 2-(2-chloro-6-fluoroanilino)-N-(3-cyanophenyl)-7,7-dimethyl-7,8-dihydro-1H-furo[3,2-e]benzimidazole-5-carboxamide; 2-(2-chloro-6-fluoroanilino)-N-(4-cyanophenyl)-7,7-dimethyl-7,8-dihydro-1H-furo[3,2-e]benzimidazole-5-carboxamide; 2-(2-chloro-6-fluoroanilino)-N-(4-fluorophenyl)-7,7-dimethyl-7,8-dihydro-1H-furo[3,2-e]benzimidazole-5-carboxamide; 2-(2-chloro-6-fluoroanilino)-N-(4-fluorophenyl)-7-methyl-1H-furo[3,2-e]benzimidazole-5-carboxamide; 2-(2-chloro-6-fluoroanilino)-N-(5-chloropyridin-2-yl)-7,7-dimethyl-7,8-dihydro-1H-furo[3,2-e]benzimidazole-5-carboxamide; 2-(2-chloro-6-fluoroanilino)-N-(cyclohexylmethyl)-7-methyl-1H-furo[3,2-e]benzimidazole-5-carboxamide; 2-(2-chloro-6-fluoroanilino)-N-[3-fluoro-5-(trifluoromethyl)phenyl]-1-methyl-7,8-dihydro-1H-[1,4]dioxino[2,3-e]benzimidazole-5-carboxamide; 2-(2-chloro-6-fluoroanilino)-N-[6-(difluoromethoxy)pyridin-3-yl]-7,7-dimethyl-7,8-dihydro-1H-furo[3,2-e]benzimidazole-5-carboxamide; 2-(6-chloro-1H-phenanthro[9,10-d]imidazol-2-yl)benzene-1,3-dicarbonitrile (MF-63); 2-(difluoromethyl)-5-[(2-methylpropanamido)methyl]-N-[5-methyl-4-[4-(trifluoromethyl)phenyl]-1H-imidazol-2-yl]pyridine-3-carboxamide; 2-[(3,5-dichloropyridin-4-yl)amino]-7,7-dimethyl-N-[4-(trifluoromethyl)phenyl]-7,8-dihydro-1H-furo[3,2-e]benzimidazole-5-carboxamide; 2-[(3,5-dichloropyridin-4-yl)amino]-7-methyl-N-(3-methylbutyl)-1H-furo[3,2-e]benzimidazole-5-carboxamide; 2-[(3,5-dichloropyridin-4-yl)amino]-7-methyl-N-[4-(trifluoromethyl)phenyl]-1H-furo[3,2-e]benzimidazole-5-carboxamide; 2-[(3,5-dichloropyridin-4-yl)amino]-N-[(4-fluorophenyl)methyl]-7-methyl-1H-furo[3,2-e]benzimidazole-5-carboxamide; 2-[(3,5-dichloropyridin-4-yl)amino]-N-[2-fluoro-4-(trifluoromethyl)phenyl]-7,7-dimethyl-7,8-dihydro-1H-furo[3,2-e]benzimidazole-5-carboxamide; 2-[(3,5-dichloropyridin-4-yl)amino]-N-[4-fluoro-3-(trifluoromethyl)phenyl]-7,7-dimethyl-7,8-dihydro-1H-furo[3,2-e]benzimidazole-5-carboxamide; MF-63; N-(4-chloro-2-fluorophenyl)-2-[2,6-dichloro-3-[(2,2-dimethylpropanamido)methyl]anilino]-6-(2,2-difluoroethoxy)-1-methyl-1H-benzimidazole-5-carboxamide; N-(cyclohexylmethyl)-2-[(3,5-dichloropyridin-4-yl)amino]-7,7-dimethyl-7,8-dihydro-1H-furo[3,2-e]benzimidazole-5-carboxamide; N-(cyclohexylmethyl)-2-[(3,5-dichloropyridin-4-yl)amino]-7-methyl-1H-furo[3,2-e]benzimidazole-5-carboxamide
Inhibitors (-): N-(cyclopentylmethyl)-2-(2,6-dichloroanilino)-7,7-dimethyl-7,8-dihydro-1H-furo[3,2-e]benzimidazole-5-carboxamide; N-(cyclopropylmethyl)-2-(2,6-dichloroanilino)-7,7-dimethyl-7,8-dihydro-1H-furo[3,2-e]benzimidazole-5-carboxamide; N-(cyclopropylmethyl)-2-[(3,5-dichloropyridin-4-yl)amino]-7,7-dimethyl-7,8-dihydro-1H-furo[3,2-e]benzimidazole-5-carboxamide; N-cyclohexyl-2-(2,6-dichloroanilino)-7-methyl-1H-furo[3,2-e]benzimidazole-5-carboxamide; N-cyclohexyl-2-[(3,5-dichloropyridin-4-yl)amino]-7,7-dimethyl-7,8-dihydro-1H-furo[3,2-e]benzimidazole-5-carboxamide; N-cyclohexyl-2-[(3,5-dichloropyridin-4-yl)amino]-7-methyl-1H-furo[3,2-e]benzimidazole-5-carboxamide; N-[(4-chloro-3-[4-oxo-7-[4-(trifluoromethyl)phenyl]-3,4-dihydroquinazolin-2-yl]phenyl)methyl]-2-methylpropanamide; PF-4693627
IC50: 0.0000009 mM for 2-(difluoromethyl)-5-[(2-methylpropanamido)methyl]-N-[5-methyl-4-[4-(trifluoromethyl)phenyl]-1H-imidazol-2-yl]pyridine-3-carboxamide (pH and temperature not specified in the publication); 0.000001 mM for 2-(6-chloro-1H-phenanthro[9,10-d]imidazol-2-yl)benzene-1,3-dicarbonitrile (pH and temperature not specified in the publication); 0.0000022 mM for N-(cyclohexylmethyl)-2-[(3,5-dichloropyridin-4-yl)amino]-7,7-dimethyl-7,8-dihydro-1H-furo[3,2-e]benzimidazole-5-carboxamide (pH and temperature not specified in the publication); 0.0000023 mM for N-(cyclopentylmethyl)-2-(2,6-dichloroanilino)-7,7-dimethyl-7,8-dihydro-1H-furo[3,2-e]benzimidazole-5-carboxamide (pH and temperature not specified in the publication); 0.0000028 mM for 2-(2-chloro-6-fluoroanilino)-N-(4-fluorophenyl)-7,7-dimethyl-7,8-dihydro-1H-furo[3,2-e]benzimidazole-5-carboxamide (pH and temperature not specified in the publication); 0.000003 mM for 1-[5-chloro-6-(4-chlorophenyl)-1,3-benzoxazol-2-yl]-N-[(1S,3S)-3-(hydroxymethyl)cyclohexyl]piperidine-4-carboxamide (pH and temperature not specified in the publication); 0.0000035 mM for 2-(2,6-dichloroanilino)-N-(4-fluorophenyl)-7,7-dimethyl-7,8-dihydro-1H-furo[3,2-e]benzimidazole-5-carboxamide (pH and temperature not specified in the publication); 0.0000037 mM for 2-(2,6-dichloroanilino)-7,7-dimethyl-N-[4-(trifluoromethyl)phenyl]-7,8-dihydro-1H-furo[3,2-e]benzimidazole-5-carboxamide (pH and temperature not specified in the publication); 0.0000037 mM for 2-[(3,5-dichloropyridin-4-yl)amino]-N-[2-fluoro-4-(trifluoromethyl)phenyl]-7,7-dimethyl-7,8-dihydro-1H-furo[3,2-e]benzimidazole-5-carboxamide (pH and temperature not specified in the publication); 0.0000039 mM for 2-(2-chloro-6-fluoroanilino)-7,7-dimethyl-N-[4-(trifluoromethyl)phenyl]-7,8-dihydro-1H-furo[3,2-e]benzimidazole-5-carboxamide (pH and temperature not specified in the publication); 0.000004 mM for N-(4-chloro-2-fluorophenyl)-2-[2,6-dichloro-3-[(2,2-dimethylpropanamido)methyl]anilino]-6-(2,2-difluoroethoxy)-1-methyl-1H-benzimidazole-5-carboxamide (pH and temperature not specified in the publication); 0.0000041 mM for 2-(2,6-dichloroanilino)-7,7-dimethyl-N-phenyl-7,8-dihydro-1H-furo[3,2-e]benzimidazole-5-carboxamide (pH and temperature not specified in the publication); 0.0000042 mM for 2-(2-chloro-6-fluoroanilino)-N-(4-cyanophenyl)-7,7-dimethyl-7,8-dihydro-1H-furo[3,2-e]benzimidazole-5-carboxamide (pH and temperature not specified in the publication); 0.0000046 mM for 2-(2,6-dichloroanilino)-7-methyl-N-[3-(trifluoromethyl)phenyl]-1H-furo[3,2-e]benzimidazole-5-carboxamide (pH and temperature not specified in the publication); 0.0000047 mM for 2-[(3,5-dichloropyridin-4-yl)amino]-N-[4-fluoro-3-(trifluoromethyl)phenyl]-7,7-dimethyl-7,8-dihydro-1H-furo[3,2-e]benzimidazole-5-carboxamide (pH and temperature not specified in the publication); 0.000005 mM for N-[(4-chloro-3-[4-oxo-7-[4-(trifluoromethyl)phenyl]-3,4-dihydroquinazolin-2-yl]phenyl)methyl]-2-methylpropanamide (pH and temperature not specified in the publication); 0.0000058 mM for 2-[(3,5-dichloropyridin-4-yl)amino]-7,7-dimethyl-N-[4-(trifluoromethyl)phenyl]-7,8-dihydro-1H-furo[3,2-e]benzimidazole-5-carboxamide (pH and temperature not specified in the publication); 0.0000062 mM for 2-(2,6-dichloroanilino)-7,7-dimethyl-N-(2,2,3,3,3-pentafluoropropyl)-7,8-dihydro-1H-furo[3,2-e]benzimidazole-5-carboxamide (pH and temperature not specified in the publication); 0.0000063 mM for N-cyclohexyl-2-[(3,5-dichloropyridin-4-yl)amino]-7,7-dimethyl-7,8-dihydro-1H-furo[3,2-e]benzimidazole-5-carboxamide (pH and temperature not specified in the publication); 0.0000065 mM for 2-[(3,5-dichloropyridin-4-yl)amino]-7-methyl-N-[4-(trifluoromethyl)phenyl]-1H-furo[3,2-e]benzimidazole-5-carboxamide (pH and temperature not specified in the publication); 0.0000067 mM for 2-(2,6-dichloroanilino)-N-(6-methoxypyridin-3-yl)-7,7-dimethyl-7,8-dihydro-1H-furo[3,2-e]benzimidazole-5-carboxamide (pH and temperature not specified in the publication)
IC50: 0.0000077 mM for 2-(2-chloro-6-fluoroanilino)-N-(3-cyanophenyl)-7,7-dimethyl-7,8-dihydro-1H-furo[3,2-e]benzimidazole-5-carboxamide (pH and temperature not specified in the publication); 0.000008 mM for 2-(2-chloro-6-fluoroanilino)-N-[3-fluoro-5-(trifluoromethyl)phenyl]-1-methyl-7,8-dihydro-1H-[1,4]dioxino[2,3-e]benzimidazole-5-carboxamide (pH and temperature not specified in the publication); 0.0000094 mM for 2-(2,6-dichloroanilino)-7-methyl-N-[4-(trifluoromethyl)phenyl]-1H-furo[3,2-e]benzimidazole-5-carboxamide (pH and temperature not specified in the publication); 0.00001 mM for 2-(2,6-dichloroanilino)-N-(2-fluorophenyl)-7-methyl-1H-furo[3,2-e]benzimidazole-5-carboxamide (pH and temperature not specified in the publication); 0.000011 mM for 2-(2-chloro-6-fluoroanilino)-N-(cyclohexylmethyl)-7-methyl-1H-furo[3,2-e]benzimidazole-5-carboxamide (pH and temperature not specified in the publication); 0.000012 mM for N-(cyclopropylmethyl)-2-(2,6-dichloroanilino)-7,7-dimethyl-7,8-dihydro-1H-furo[3,2-e]benzimidazole-5-carboxamide (pH and temperature not specified in the publication); 0.000012 mM for N-cyclohexyl-2-[(3,5-dichloropyridin-4-yl)amino]-7-methyl-1H-furo[3,2-e]benzimidazole-5-carboxamide (pH and temperature not specified in the publication); 0.000013 mM for 2-(2,6-dichloroanilino)-N-(2,6-dimethylpyridin-3-yl)-7,7-dimethyl-7,8-dihydro-1H-furo[3,2-e]benzimidazole-5-carboxamide (pH and temperature not specified in the publication); 0.000013 mM for N-(cyclohexylmethyl)-2-[(3,5-dichloropyridin-4-yl)amino]-7-methyl-1H-furo[3,2-e]benzimidazole-5-carboxamide (pH and temperature not specified in the publication); 0.000017 mM for 2-(2,6-dichloroanilino)-7,7-dimethyl-N-[6-(trifluoromethyl)pyridin-3-yl]-7,8-dihydro-1H-furo[3,2-e]benzimidazole-5-carboxamide (pH and temperature not specified in the publication); 0.00002 mM for 2-(2-chloro-6-fluoroanilino)-N-[6-(difluoromethoxy)pyridin-3-yl]-7,7-dimethyl-7,8-dihydro-1H-furo[3,2-e]benzimidazole-5-carboxamide (pH and temperature not specified in the publication); 0.000021 mM for 2-(2-chloro-6-fluoroanilino)-N-(5-chloropyridin-2-yl)-7,7-dimethyl-7,8-dihydro-1H-furo[3,2-e]benzimidazole-5-carboxamide (pH and temperature not specified in the publication); 0.000022 mM for 2-(2-chloro-6-fluoroanilino)-N-(4-fluorophenyl)-7-methyl-1H-furo[3,2-e]benzimidazole-5-carboxamide (pH and temperature not specified in the publication); 0.000023 mM for 2-(2,6-dichloroanilino)-7,7-dimethyl-N-(2,2,2-trifluoroethyl)-7,8-dihydro-1H-furo[3,2-e]benzimidazole-5-carboxamide (pH and temperature not specified in the publication); 0.000025 mM for N-(cyclopropylmethyl)-2-[(3,5-dichloropyridin-4-yl)amino]-7,7-dimethyl-7,8-dihydro-1H-furo[3,2-e]benzimidazole-5-carboxamide (pH and temperature not specified in the publication); 0.000026 mM for N-cyclohexyl-2-(2,6-dichloroanilino)-7-methyl-1H-furo[3,2-e]benzimidazole-5-carboxamide (pH and temperature not specified in the publication); 0.000047 mM for 2-(2,6-dichloroanilino)-N-(4,4-difluorocyclohexyl)-7,7-dimethyl-7,8-dihydro-1H-furo[3,2-e]benzimidazole-5-carboxamide (pH and temperature not specified in the publication); 0.000058 mM for 2-(2,6-dichloroanilino)-N-[(4-fluorophenyl)methyl]-7-methyl-1H-furo[3,2-e]benzimidazole-5-carboxamide (pH and temperature not specified in the publication); 0.000082 mM for 2-[(3,5-dichloropyridin-4-yl)amino]-7-methyl-N-(3-methylbutyl)-1H-furo[3,2-e]benzimidazole-5-carboxamide (pH and temperature not specified in the publication); 0.000157 mM for 2-[(3,5-dichloropyridin-4-yl)amino]-N-[(4-fluorophenyl)methyl]-7-methyl-1H-furo[3,2-e]benzimidazole-5-carboxamide (pH and temperature not specified in the publication)
Localisation: microsome
Names used: microsomal prostaglandin E synthase-1; mPGES-1

Hansen, K.; Varvas, K.; Jaerving, I.; Samel, N. Novel membrane-associated prostaglandin E synthase-2 from crustacean arthropods (2014), Comp. Biochem. Physiol. B, 174, 45-52 .
Organisms: Caprella sp. KV-2010a, Gammarus sp. KV-2010a
Protein: S4VIU3 [Caprella sp. KV-2010a]; S4VLK7 [Gammarus sp. KV-2010a]
Natural substrates and products: Prostaglandin H2 -> Prostaglandin E2 [Gammarus sp. KV-2010a, Caprella sp. KV-2010a]
Activators (+): GSH (the enzyme activity is increased in the presence of reduced glutathione) [Gammarus sp. KV-2010a, Caprella sp. KV-2010a]
Inhibitors (-): 4-hydroxymercuribenzoate [Caprella sp. KV-2010a, Gammarus sp. KV-2010a]
Localisation: membrane [Gammarus sp. KV-2010a, Caprella sp. KV-2010a]
Subunits: x * 39000, N-terminally truncated His6-tagged enzyme, SDS-PAGE [Gammarus sp. KV-2010a, Caprella sp. KV-2010a]
Stability: the enzyme stability is increased in the presence of reduced glutathione [Gammarus sp. KV-2010a, Caprella sp. KV-2010a]
Cloning: expressed in Escherichia coli BL21(DE3)RP cells [Gammarus sp. KV-2010a, Caprella sp. KV-2010a]
Purification: Ni-NTA column chromatography, and Superdex 200 gel filtration [Gammarus sp. KV-2010a, Caprella sp. KV-2010a]
Names used: PGE synthase [Gammarus sp. KV-2010a, Caprella sp. KV-2010a]; PGES-2 [Gammarus sp. KV-2010a, Caprella sp. KV-2010a]; prostaglandin E synthase-2 [Gammarus sp. KV-2010a, Caprella sp. KV-2010a]

Li, D.; Howe, N.; Dukkipati, A.; Shah, S.T.; Bax, B.D.; Edge, C.; Bridges, A.; Hardwicke, P.; Singh, O.M.; Giblin, G.; Pautsch, A.; Pfau, R.; Schnapp, G.; Wang, M.; Olieric, V.; Caffrey, M. Crystallizing membrane proteins in the lipidic mesophase. Experience with human prostaglandin E2 synthase 1 and an evolving strategy (2014), Cryst. Growth Des., 14, 2034-2047 .
Organisms: Homo sapiens
Protein: PTGES (O14684)
Natural substrates and products: Prostaglandin H2 -> Prostaglandin E2
Localisation: microsome
Subunits: heptamer (7 * 18000, SDS-PAGE)
Molecular weight: 126000 Da (gel filtration)
Stability: reduced glutathione is essential to stabilize the enzyme
Cloning: expressed in Spodoptera frugiperda Sf 9 cells
Purification: Ni-NTA resin column chromatography and Superdex 200 gel filtration
Names used: microsomal prostaglandin E2 synthase 1; MPGES1

Eskilsson, A.; Tachikawa, M.; Hosoya, K.; Blomqvist, A. Distribution of microsomal prostaglandin E synthase-1 in the mouse brain (2014), J. Comp. Neurol., 522, 3229-3244 .
Organisms: Mus musculus
Natural substrates and products: Prostaglandin H2 -> Prostaglandin E2
Localisation: microsome
Source tissue: arcuate nucleus; area postrema; astroglial cell; brain; choroid plexus; endothelial cell; leptomeninx; paraventricular hypothalamic nucleus; pericyte (capillary-associated); preoptic area; subfornical organ
Names used: microsomal prostaglandin E synthase-1; mPGES-1

Schiffler, M.A.; Antonysamy, S.; Bhattachar, S.N.; Campanale, K.M.; Chandrasekhar, S.; Condon, B.; Desai, P.V.; Fisher, M.J.; Groshong, C.; Harvey, A.; Hickey, M.J.; Hughes, N.E.; Jones, S.A.; Kim, E.J.; Kuklish, S.L.; Luz, J.G.; Norman, B.H.; Rathmell, R.E.; Rizzo, J.R.; Seng, T.W.; Thibodeaux, S.J.; Woods, T.A. Discovery and characterization of 2-acylaminoimidazole microsomal prostaglandin E synthase-1 inhibitors (2016), J. Med. Chem., 59, 194-205 .
Organisms: Homo sapiens
Natural substrates and products: Prostaglandin H2 -> Prostaglandin E2
Inhibitors (-): 2-(6-chloro-1H-phenanthro[9,10-d]imidazol-2-yl)benzene-1,3-dicarbonitrile (fludrocortisone); 2-(difluoromethyl)-5-[(2,2-dimethylpropanamido)methyl]-N-(1H-imidazol-2-yl)benzamide; 2-(difluoromethyl)-5-[(2-methylpropanamido)methyl]-N-[4-methyl-5-[4-(trifluoromethyl)phenyl]-1H-imidazol-2-yl]pyridine-3-carboxamide; 2-(difluoromethyl)-N-(1H-imidazol-2-yl)-5-([[(2R)-2-methylbutanoyl]amino]methyl)benzamide; 2-(difluoromethyl)-N-(1H-imidazol-2-yl)-5-[(2-methylpropanamido)methyl]benzamide; 2-(difluoromethyl)-N-[4-methyl-5-[4-(trifluoromethyl)phenyl]-1H-imidazol-2-yl]-5-(propanamidomethyl)pyridine-3-carboxamide; 2-bromo-5-[(2,2-dimethylpropanamido)methyl]-N-(1H-imidazol-2-yl)benzamide; 2-chloro-4-fluoro-N-(1H-imidazol-2-yl)-5-[(2-methylpropanamido)methyl]benzamide (CEP-32496); 2-chloro-5-[(2,2-dimethylpropanamido)methyl]-N-(1H-imidazol-2-yl)benzamide; 2-chloro-5-[(3,3-dimethylbutanamido)methyl]-N-(1H-imidazol-2-yl)benzamide; 2-chloro-N-(1H-imidazol-2-yl)-4-methyl-5-[(2-methylpropanamido)methyl]benzamide; 2-chloro-N-(1H-imidazol-2-yl)-5-[(2-methylpropanamido)methyl]benzamide; 5-(acetamidomethyl)-2-(difluoromethyl)-N-[4-methyl-5-[4-(trifluoromethyl)phenyl]-1H-imidazol-2-yl]pyridine-3-carboxamide; 5-[(2,2-dimethylpropanamido)methyl]-N-(1H-imidazol-2-yl)-2-(trifluoromethyl)benzamide; 5-[(2,2-dimethylpropanamido)methyl]-N-(1H-imidazol-2-yl)-2-methylbenzamide; N-[5-(4-chlorophenyl)-1H-imidazol-2-yl]-2-(difluoromethyl)-5-[(2-methylpropanamido)methyl]benzamide; N-[5-(4-chlorophenyl)-1H-imidazol-2-yl]-2-(difluoromethyl)-5-[(2-methylpropanamido)methyl]pyridine-3-carboxamide; N-[5-(4-chlorophenyl)-4-methyl-1H-imidazol-2-yl]-2-(difluoromethyl)-5-[(2-methylpropanamido)methyl]pyridine-3-carboxamide; sodium 3-[1-[(4-chlorophenyl)methyl]-5-(2-fluoro[1,1'-biphenyl]-4-yl)-3-methyl-1H-indol-2-yl]-2,2-dimethylpropanoate
IC50: 0.0000009 mM for 2-(difluoromethyl)-5-[(2-methylpropanamido)methyl]-N-[4-methyl-5-[4-(trifluoromethyl)phenyl]-1H-imidazol-2-yl]pyridine-3-carboxamide (at pH 7.0 and 25°C); 0.000003 mM for N-[5-(4-chlorophenyl)-1H-imidazol-2-yl]-2-(difluoromethyl)-5-[(2-methylpropanamido)methyl]benzamide (at pH 7.0 and 25°C); 0.000003 mM for N-[5-(4-chlorophenyl)-1H-imidazol-2-yl]-2-(difluoromethyl)-5-[(2-methylpropanamido)methyl]pyridine-3-carboxamide (at pH 7.0 and 25°C); 0.000003 mM for N-[5-(4-chlorophenyl)-4-methyl-1H-imidazol-2-yl]-2-(difluoromethyl)-5-[(2-methylpropanamido)methyl]pyridine-3-carboxamide (at pH 7.0 and 25°C); 0.0000053 mM for 2-(6-chloro-1H-phenanthro[9,10-d]imidazol-2-yl)benzene-1,3-dicarbonitrile (at pH 7.0 and 25°C); 0.0000103 mM for 2-(difluoromethyl)-N-[4-methyl-5-[4-(trifluoromethyl)phenyl]-1H-imidazol-2-yl]-5-(propanamidomethyl)pyridine-3-carboxamide (at pH 7.0 and 25°C); 0.0000195 mM for sodium 3-[1-[(4-chlorophenyl)methyl]-5-(2-fluoro[1,1'-biphenyl]-4-yl)-3-methyl-1H-indol-2-yl]-2,2-dimethylpropanoate (at pH 7.0 and 25°C); 0.000074 mM for 5-(acetamidomethyl)-2-(difluoromethyl)-N-[4-methyl-5-[4-(trifluoromethyl)phenyl]-1H-imidazol-2-yl]pyridine-3-carboxamide (at pH 7.0 and 25°C); 0.000198 mM for 2-bromo-5-[(2,2-dimethylpropanamido)methyl]-N-(1H-imidazol-2-yl)benzamide (at pH 7.0 and 25°C); 0.000241 mM for 2-chloro-5-[(2,2-dimethylpropanamido)methyl]-N-(1H-imidazol-2-yl)benzamide (at pH 7.0 and 25°C); 0.000385 mM for 2-chloro-5-[(3,3-dimethylbutanamido)methyl]-N-(1H-imidazol-2-yl)benzamide (at pH 7.0 and 25°C); 0.000676 mM for 2-(difluoromethyl)-5-[(2,2-dimethylpropanamido)methyl]-N-(1H-imidazol-2-yl)benzamide (at pH 7.0 and 25°C); 0.000885 mM for 2-chloro-N-(1H-imidazol-2-yl)-5-[(2-methylpropanamido)methyl]benzamide (at pH 7.0 and 25°C); 0.00108 mM for 5-[(2,2-dimethylpropanamido)methyl]-N-(1H-imidazol-2-yl)-2-(trifluoromethyl)benzamide (at pH 7.0 and 25°C); 0.00112 mM for 2-(difluoromethyl)-N-(1H-imidazol-2-yl)-5-([[(2R)-2-methylbutanoyl]amino]methyl)benzamide (at pH 7.0 and 25°C); 0.00232 mM for 2-chloro-N-(1H-imidazol-2-yl)-4-methyl-5-[(2-methylpropanamido)methyl]benzamide (at pH 7.0 and 25°C); 0.00246 mM for 2-(difluoromethyl)-N-(1H-imidazol-2-yl)-5-[(2-methylpropanamido)methyl]benzamide (at pH 7.0 and 25°C); 0.00311 mM for 5-[(2,2-dimethylpropanamido)methyl]-N-(1H-imidazol-2-yl)-2-methylbenzamide (at pH 7.0 and 25°C); 0.00367 mM for 2-chloro-4-fluoro-N-(1H-imidazol-2-yl)-5-[(2-methylpropanamido)methyl]benzamide (at pH 7.0 and 25°C)
Localisation: microsome
Names used: microsomal prostaglandin E synthase-1; mPGES-1

Verhoff, M.; Seitz, S.; Paul, M.; Noha, S.M.; Jauch, J.; Schuster, D.; Werz, O. Tetra- and pentacyclic triterpene acids from the ancient anti-inflammatory remedy frankincense as inhibitors of microsomal prostaglandin E2 synthase-1 (2014), J. Nat. Prod., 77, 1445-1451 .
Organisms: Homo sapiens
Natural substrates and products: Prostaglandin H2 -> Prostaglandin E2
Inhibitors (-): 11-oxo-beta-boswellic acid; 3-O-acetyl-28-hydroxylupeolic acid (31.1% residual activity at 0.01 mM); 3-O-acetyllupeolic acid (51.4% residual activity at 0.01 mM); 3-O-acteyl-11-oxo-beta-boswellic acid; 3-O-acteyl-beta-boswellic acid; 3-oxo-8,24-dienetirucallic acid (16.7% residual activity at 0.01 mM); 3alpha-acetoxy-7,24-dienetirucallic acid (20.6% residual activity at 0.01 mM); 3alpha-acetoxy-8,24-dienetirucallic acid (36.8% residual activity at 0.01 mM); 3alpha-hydroxy-7,24-dienetirucallic acid (29.6% residual activity at 0.01 mM); 3alpha-hydroxy-8,24-dienetirucallic acid (3.5% residual activity at 0.01 mM); 3beta-hydroxy-8,24-dienetirucallic acid (29.2% residual activity at 0.01 mM); 4,(23)-dihydro-11-oxo-roburic acid (21.6% residual activity at 0.01 mM); 4,(23)-dihydronyctanthic acid (74.1% residual activity at 0.01 mM); 4,(23)-dihydroroburic acid (92.4% residual activity at 0.01 mM); beta-boswellic acid; lupeolic acid (43.1% residual activity at 0.01 mM); roburic acid (83.9% residual activity at 0.01 mM)
IC50: 0.0004 mM for 3alpha-acetoxy-8,24-dienetirucallic acid (at pH 7.4 and 4°C); 0.0004 mM for 3alpha-acetoxy-7,24-dienetirucallic acid (at pH 7.4 and 4°C); 0.0009 mM for 3-oxo-8,24-dienetirucallic acid (at pH 7.4 and 4°C); 0.0009 mM for 3-O-acetyl-28-hydroxylupeolic acid (at pH 7.4 and 4°C); 0.001 mM for 4,(23)-dihydro-11-oxo-roburic acid (at pH 7.4 and 4°C); 0.0011 mM for 3alpha-hydroxy-8,24-dienetirucallic acid (at pH 7.4 and 4°C); 0.0012 mM for 3beta-hydroxy-8,24-dienetirucallic acid (at pH 7.4 and 4°C); 0.003 mM for 3alpha-hydroxy-7,24-dienetirucallic acid (at pH 7.4 and 4°C); 0.0085 mM for lupeolic acid (at pH 7.4 and 4°C); 0.01 mM for 3-O-acetyllupeolic acid (at pH 7.4 and 4°C); 0.01 mM for roburic acid (IC50 above 0.01 mM, at pH 7.4 and 4°C); 0.01 mM for 4,(23)-dihydroroburic acid (IC50 above 0.01 mM, at pH 7.4 and 4°C); 0.01 mM for 4,(23)-dihydronyctanthic acid (IC50 above 0.01 mM, at pH 7.4 and 4°C)
Localisation: microsome
Source tissue: A-549 cell
Names used: microsomal prostaglandin E2 synthase-1; mPGES-1